apo (ZFIN:ZDB-GENE-070117-2098)
Organism: Danio rerio
Type: Gene Ontology causal activity model

Annotated activities:
- ZDB-GENE-070117-2098 acts causally upstream of or within ventricular system development [PMID 9007242]
- ZDB-GENE-070117-2098 acts causally upstream of or within central nervous system maturation [PMID 9007242]